A compound

## Properties
- Formula: C30H18O10
- Exact mass: 538.09
- Mol weight: 538.4579

## Classification
- Lipids > PK  Polyketides > PK12 Flavonoids > PK1204 Biflavonoids and polyflavonoids
- Phytochemical compounds > Flavonoids > Complex flavonoids > Biflavonoids and polyflavonoids

This compound is Hinokiflavone.
KEGG compound C10057

## Cross-references
- CAS: 19202-36-9
- PubChem: 12243
- ChEBI: 5721
- LIPIDMAPS: LMPK12040004
- KNApSAcK: C00001049
- 3DMET: B03500
- NIKKAJI: J13.600J
